IGFBP6 (insulin-like growth factor binding protein 6)
Signalling relations curated in SPIKE. Organism: Homo sapiens.

- Interacts with: UBQLN4 (IP) [PMID 16713569]; IGF2 (IP) [PMID 16713569]; IGF1 (IP) [PMID 16713569]; TF (IP) [PMID 16713569]